kifbp (ZFIN:ZDB-GENE-070117-1989)
GO-CAM causal activity model. Organism: Danio rerio.

Annotated activities:
- kifbp acts causally upstream of or within nervous system development [genetic interaction: PMID 20621975]
- kifbp acts causally upstream of or within efferent axon development in posterior lateral line nerve [mutant phenotype: PMID 18192286]
- kifbp acts causally upstream of or within enteric nervous system development [mutant phenotype: PMID 18192286]
- kifbp acts causally upstream of or within microtubule cytoskeleton organization [mutant phenotype: PMID 18192286]
- kifbp acts causally upstream of or within central nervous system projection neuron axonogenesis [mutant phenotype: PMID 18192286]
- kifbp acts causally upstream of or within neuron projection maintenance [mutant phenotype: PMID 25355224]